# CATSPER1+CATSPERD
Organism: Homo sapiens
Identifier: complex of Q86XM0_Q8NEC5

Regulation collected from pathway and interaction resources:
- Signalling regulators without a cited paper, each acts on CATSPER1+CATSPERD: HSD3B1 [CellChatDB, CellPhoneDB]

Intercellular roles and location: cell surface ligand, receptor, transmembrane